Pathway: N(7)-methylguanine-tRNA biosynthesis
Organism: Limosilactobacillus reuteri subsp. reuteri (strain JCM 1112) (Lactobacillus reuteri)

Class: tRNA modification

Member: tRNA (guanine-N(7)-)-methyltransferase, gene trmB (LAR_1194), UniProt B2G8C8, EC 2.1.1.33
  guanosine(46) in tRNA + S-adenosyl-L-methionine = N(7)-methylguanosine(46) in tRNA + S-adenosyl-L-homocysteine [RHEA:42708]
  Evidence for the pathway: by sequence model
